RHEA:17593: glutamine--phenylpyruvate transaminase

Enzyme classification: EC 2.6.1.64, glutamine--phenylpyruvate transaminase
Equation: 3-phenylpyruvate + L-glutamine = 2-oxoglutaramate + L-phenylalanine
Left side:
- 3-phenylpyruvate [keto-phenylpyruvate]: CHEBI:18005; formula C9H7O3, charge -1; SMILES O=C([O-])C(=O)Cc1ccccc1
- L-glutamine [L-glutamine zwitterion]: CHEBI:58359; formula C5H10N2O3, charge 0; SMILES NC(=O)CC[C@H]([NH3+])C(=O)[O-]
Right side:
- 2-oxoglutaramate: CHEBI:16769; formula C5H6NO4, charge -1; SMILES NC(=O)CCC(=O)C(=O)[O-]
- L-phenylalanine [L-phenylalanine zwitterion]: CHEBI:58095; formula C9H11NO2, charge 0; SMILES [NH3+][C@@H](Cc1ccccc1)C(=O)[O-]
Reaction SMILES (left to right): O=C([O-])C(=O)CC1=CC=CC=C1.NC(=O)CC[C@H]([NH3+])C(=O)[O-]>>NC(=O)CCC(=O)C(=O)[O-].[NH3+][C@@H](CC1=CC=CC=C1)C(=O)[O-]
Status: approved, chemically balanced.
Gene Ontology function: GO:0047316 L-glutamine:phenylpyruvate transaminase activity
Cross-references: MetaCyc 2.6.1.64-RXN; KEGG R01375

Enzymes curated in Swiss-Prot (4 proteins, 4 organisms):
- Homo sapiens (Human): KYAT1, Kynurenine--oxoglutarate transaminase 1 (Q16773; experimental; PMID:7883047)
- Rattus norvegicus (Rat): Kyat1, Kynurenine--oxoglutarate transaminase 1 (Q08415; experimental; PMID:7796908, PMID:8502223)
- Dictyostelium discoideum (Social amoeba): ccbl, Kynurenine--oxoglutarate transaminase (Q54KM6)
- Mus musculus (Mouse): Kyat1, Kynurenine--oxoglutarate transaminase 1 (Q8BTY1; by similarity)

Literature: PMID:19338303, PMID:727444, PMID:4822504
